Regulator: ADNP
Type: protein
Organism: Homo sapiens
Identifier: Q9H2P0
Protein name: Activity-dependent neuroprotector homeobox protein

Targets:
- ADNP up-regulates Neurogenesis (phenotype) (indirect). PMID 12888219
- ADNP stabilizes CTNNB1 by binding. PMID 32533114
- ADNP up-regulates the activity of MAP1LC3B by binding. PMID 24365867
- ADNP up-regulates the quantity of SWI/SNF complex (complex) by binding. PMID 17878164
- ADNP is a component of ChAHP (complex). PMID 29795351
- ADNP down-regulates the activity of CTCF by relocalization; acting in ChAHP. PMID 31491387
- ADNP increases the expression of BECN1 by transcriptional regulation (indirect). PMID 24365867